Drug: Etavopivat (USAN/INN)
KEGG drug D12362

Properties
* Formula: C22H23N3O6S
* Exact mass: 457.1308
* Mol weight: 457.4995

Efficacy
* Anti-anemic, Pyruvate kinase-R activator

Targets
* PKLR

Pathways of the targets
* Glycolysis / Gluconeogenesis (hsa00010)
* Pyruvate metabolism (hsa00620)

Classification
* Target-based classification of drugs > Enzymes > Transferases (EC2) > Phosphotransferase > PKLR

Comment
* Treatment of sickle cell disease

Cross-references
* CAS: 2245053-57-8
